Schematic model illustrating the mechanisms by which DSF/Cu activates innate immune signaling pathway to enhance anti-tumor immunity and potentiate therapeutic responses to PD-1 checkpoint blockade (created with BioRender
Disulfiram/copper triggers cGAS-STING innate immunity pathway via ROS-induced DNA damage that potentiates antitumor response to PD-1 checkpoint blockade. Mengmeng Yuan, et al. Int J Biol Sci. 2025;21(4). PMC11844283, F7

A schematic model illustrating the mechanisms by which DSF/Cu activates innate immune signaling pathway to enhance anti-tumor immunity and potentiate therapeutic responses to PD-1 checkpoint blockade (created with BioRender.com). DSF/Cu induces oxidative stress and DNA damage in tumor cells by generating excessive ROS. This process leads to the release of cytosolic dsDNA, which robustly activates the cancer cell-intrinsic cGAS-STING-dependent innate immune signaling pathway. Consequently, tumor cells produce IFNβ and pro-inflammatory chemokines, such as CCL5 and CXCL10, which recruit conventional dendritic cells (cDCs), CD8+ cytotoxic lymphocytes, and natural killer (NK) cells into the tumor microenvironment (TME). This infiltration converts the TME into an inflamed or "hot" immunophenotype, enhancing sensitivity to immune checkpoint blockade therapies. Therefore, the combination of DSF/Cu with anti-PD-1 antibodies significantly enhances immune responses, demonstrating superior therapeutic efficacy in suppressing tumor growth

Candidate Homo sapiens genes, from OCR of the figure and alias matching: CGAS, TBK1, IRF3, CCL5, CXCL10, IFNG
